Reaction catalysed:
- norajmaline + S-adenosyl-L-methionine = ajmaline + S-adenosyl-L-homocysteine + H(+)
Rhea reactions: norajmaline + S-adenosyl-L-methionine = ajmaline + S-adenosyl-L-homocysteine + H(+) (RHEA:79599); 4-methylnorajmaline + S-adenosyl-L-methionine = 4-methylajmaline + S-adenosyl-L-homocysteine + H(+) (RHEA:79603)
Pathways recorded on its proteins:
- Alkaloid biosynthesis; ajmaline biosynthesis (1)

Swiss-Prot proteins (1 in 1 organisms):
- Rauvolfia serpentina (Serpentine wood) (Ophioxylon serpentinum): NNMT (A0A075D6M1)

This is EC 2.1.1.392, norajmaline N-methyltransferase.
Class: Transferases (EC 2.-.-.-) > Transferring one-carbon groups (EC 2.1.-.-) > Methyltransferases (EC 2.1.1.-)
Comments:
- The enzyme, characterized from the plant Rauvolfia serpentina (Indian snakeroot), catalyzes the last step in the pathway for the biosynthesis of the monoterpenoid indole alkaloid ajmaline.
- Also reacts with 4-methylnorajmaline.
